Pathway: putrescine biosynthesis via agmatine pathway
Organism: Lactococcus lactis subsp. lactis (strain IL1403) (Streptococcus lactis)

Class: Amine and polyamine biosynthesis

Sub-pathway: putrescine from N-carbamoylputrescine (transferase route)
Step 1 of 1: Putrescine carbamoyltransferase, gene ptcA (LL1700), UniProt Q9CEY4, EC 2.1.3.6
  carbamoyl phosphate + putrescine = N-carbamoylputrescine + phosphate + H(+) [RHEA:21936]
  Location: Cytoplasm
  Evidence for the pathway: by sequence model
